Pathway figure: MicroRNAs as the critical regulators of Cisplatin resistance in ovarian cancer cells
Paper: MicroRNAs as the critical regulators of Cisplatin resistance in ovarian cancer cells. Meysam Moghbeli. J Ovarian Res. 2021;14:127. PMC8485521, F3
Possible Homo sapiens genes, matched automatically to the figure's text: MIR634, MIR378A, GRB2, MIR224
Possible Mus musculus genes, matched automatically to the figure's text: Mir378a, ras, Grb2

Caption: MicroRNAs are involved in regulation of DDP response through MAPK pathway in ovarian tumor cells
